Caption: Mapping of endogenous metabolites in MCF-7 breast cancer spheroids by MALDI-MSI. Elemental formula of the metabolites assigned can be mapped onto the hexosamine biosynthetic pathway (HBP). N-acetyl neuraminic acid (sialic acid) is formed by the end product of the HBP. Adapted with permission from Ref. (). Copyright (2019) American Chemical Society. CMP, cytidine monophosphate; CMP-NeuAc, cytidine monophosphate N-acetylneuraminic acid; GlcNAc-1-P, N-acetyl glucosamine-1-phosphate; ManNAc-6-P, N-acetylmannosamine-6-phosphate; MSI, MS imaging; NeuNAc, N-acetylneuraminic acid; Neu9NAc-9-P, N-acetylneuraminic acid-9-phosphate; UDP, uridine diphosphate; UDP-GlcNAc, uridine diphosphate-N-acetyl glucosamine; UMP, uridine monophosphate; UTP, uridine triphosphate.
Paper: MS imaging of multicellular tumor spheroids and organoids as an emerging tool for personalized medicine and drug discovery. Yijia Wang, et al. J Biol Chem. 2021 Oct;297(4):101139. PMC8463860, F7
Pathway figure: MS imaging of multicellular tumor spheroids and organoids as an emerging tool for personalized medicine and drug discovery
